GNAQ (Homo sapiens): relations recorded in NCI Pathway Interaction Database
The pairs below are inferred automatically from reactions and complexes. Any citations are for those, not for the pair itself.

GNAQ catalyses a step that follows the step catalysed by PIP5K1A [PMID 1319997, 1333955, 1644792, 2550068, 2558572, 2841328 and 37 more].